Reactions and enzymes of one metabolic pathway
- acyl-lipid (9-3)-desaturase (EC 1.14.19.47): [glycerolipid]-linoleate + dioxygen + ferrocytochrome b5 + H+ = [glycerolipid]-gamma-linolenate + ferricytochrome b5 + H2O
   note: natural substrates, protein
   ids: MetaCyc RXN-11680
- acyl-lipid (8-3)-desaturase (EC 1.14.19.30): [glycerolipid]-di-homo-gamma-linolenate + ferrocytochrome b5 + dioxygen + H+ = [glycerolipid]-arachidonate + ferricytochrome b5 + H2O
   note: natural substrates, protein
   ids: MetaCyc RXN-8346
-  (EC 2.3.1): malonyl-CoA + gamma-linolenoyl-CoA + H+ = 3-oxodihomo gamma-linolenoyl-CoA + coenzyme A + CO2
   note: natural substrates
   ids: MetaCyc RXN-12777
- 1-acylglycerophosphocholine O-acyltransferase (EC 2.3.1.23) [Homo sapiens LPCAT4, MBOAT1, MBOAT2, LPCAT3, LPCAT1, LPCAT2, PRDX6; Mus musculus Lpcat4, Mboat1, Mboat2, Lpcat3, Lpcat1, Lpcat2, Prdx6; Saccharomyces cerevisiae S288C ALE1, SLC1; Arabidopsis thaliana LPEAT1, LPEAT2, LPCAT1, LPCAT2]: gamma-linolenoyl-CoA + glycerolipid = [glycerolipid]-gamma-linolenate + coenzyme A
   note: natural substrates
   ids: MetaCyc RXN-16043
- 1-acylglycerophosphocholine O-acyltransferase (EC 2.3.1.23) [Homo sapiens LPCAT4, MBOAT1, MBOAT2, LPCAT3, LPCAT1, LPCAT2, PRDX6; Mus musculus Lpcat4, Mboat1, Mboat2, Lpcat3, Lpcat1, Lpcat2, Prdx6; Saccharomyces cerevisiae S288C ALE1, SLC1; Arabidopsis thaliana LPEAT1, LPEAT2, LPCAT1, LPCAT2]: dihomo gamma-linolenoyl-CoA + glycerolipid = [glycerolipid]-di-homo-gamma-linolenate + coenzyme A
   note: natural substrates
   ids: MetaCyc RXN-16044
- very-long-chain 3-oxoacyl-CoA reductase (EC 1.1.1.330) [Homo sapiens HSD17B12; Mus musculus Hsd17b12; Saccharomyces cerevisiae S288C IFA38; Arabidopsis thaliana KCR1]: 3-oxodihomo gamma-linolenoyl-CoA + NADPH + H+ = (3R)-hydroxydihomo gamma-linolenoyl-CoA + NADP+
   note: natural substrates
   ids: MetaCyc RXN-12968
- very-long-chain 3-oxoacyl-CoA reductase (EC 1.1.1.330) [Homo sapiens HSD17B12; Mus musculus Hsd17b12; Saccharomyces cerevisiae S288C IFA38; Arabidopsis thaliana KCR1]: 3-oxodihomo gamma-linolenoyl-CoA + NADH + H+ = (3R)-hydroxydihomo gamma-linolenoyl-CoA + NAD+
   note: natural substrates
   ids: MetaCyc RXN-12968_WOP
- very-long-chain (3R)-3-hydroxyacyl-CoA dehydratase (EC 4.2.1.134) [Homo sapiens HACD1, HACD2, HACD3, HACD4; Mus musculus Hacd1, Hacd2, Hacd3, Hacd4; Saccharomyces cerevisiae S288C PHS1; Arabidopsis thaliana PAS2]: (3R)-hydroxydihomo gamma-linolenoyl-CoA = (2E,8Z,11Z,14Z)-icosatetraenoyl-CoA + H2O
   note: natural substrates
   ids: MetaCyc RXN-12969
- very-long-chain enoyl-CoA reductase (EC 1.3.1.93) [Homo sapiens TECR; Mus musculus Tecr; Saccharomyces cerevisiae S288C TSC13; Arabidopsis thaliana ECR]: (2E,8Z,11Z,14Z)-icosatetraenoyl-CoA + NADH + H+ = dihomo gamma-linolenoyl-CoA + NAD+
   note: natural substrates
   ids: MetaCyc RXN-12971
Gene names in square brackets are Swiss-Prot proteins with that EC number.

Pathway: arachidonate biosynthesis I (6-desaturase, lower eukaryotes) (MetaCyc pathway; reactions matched in BKMS-react)